S-adenosyl-L-methionine biosynthesis in Streptococcus pyogenes serotype M2 (strain MGAS10270)

Class: Amino-acid biosynthesis

Sub-pathway: S-adenosyl-L-methionine from L-methionine
Step 1 of 1: S-adenosylmethionine synthase, gene metK (MGAS10270_Spy1178), UniProt Q1JGA1, EC 2.5.1.6
  L-methionine + ATP + H2O = S-adenosyl-L-methionine + phosphate + diphosphate [RHEA:21080]
  Cofactors: Mg(2+), K(+)
  Location: Cytoplasm
  Function: Catalyzes the formation of S-adenosylmethionine (AdoMet) from methionine and ATP. The overall synthetic reaction is composed of two sequential steps, AdoMet formation and the subsequent tripolyphosphate hydrolysis which occurs prior to release of AdoMet from the enzyme.
  Evidence for the pathway: by sequence model
